OptFlux repository model iVW583: Pentose and glucuronate interconversions
Organism: an organism that the file does not name
12 reactions and 9 genes.

reaction | equation | compartment | EC | gene rule | PMID
102: 2-deoxy-D-gluconate 3-dehydrogenase | KDG + NAD <=> DHDOHEX + NADH | cytoplasm | 1.1.1.125 | Contig1871.orf2 | -
110: rhamnulokinase | ATP + LXYLULOSE => ADP + LXYLULOSE1P | cytoplasm | 2.7.1.5 | Contig381.orf1 | -
111: UTP-glucose-1-phosphate uridylyltransferase | G1P + UTP <=> PPI + UDPG | cytoplasm | 2.7.7.9 | Contig2067.orf5 | -
103: UDP-glucose 6-dehydrogenase | 2 NAD + UDPG => 2 NADH + UDPDGLUC | cytoplasm | 1.1.1.22 | Contig1418.orf4 | -
104: UDP-glucose 6-dehydrogenase | NAD + UDPG => NADH + UDPDGLUC | cytoplasm | 1.1.1.22 | Contig1418.orf4 | -
105: UDP-glucose 6-dehydrogenase | 2 NAD + UDPG => 2 NADH + UDPDGLUC | cytoplasm | 1.1.1.22 | Contig1998.orf6 | -
106: UDP-glucose 6-dehydrogenase | NAD + UDPG => NADH + UDPDGLUC | cytoplasm | 1.1.1.22 | Contig1998.orf6 | -
107: UDP-glucose 6-dehydrogenase | 2 NAD + UDPG => 2 NADH + UDPDGLUC | cytoplasm | 1.1.1.22 | Contig1607.orf3 | -
108: UDP-glucose 6-dehydrogenase | NAD + UDPG => NADH + UDPDGLUC | cytoplasm | 1.1.1.22 | Contig1607.orf3 | -
112: pectate lyase | PECTATE => GALACTURONATE | cytoplasm | 4.2.2.2 | Contig1423.orf4 | -
113: xylose isomerase | XYL <=> XUL | cytoplasm | 5.3.1.5 | Contig1277.orf1 | -
109: xylulokinase | ATP + XUL => ADP + X5P | cytoplasm | 2.7.1.17 | Contig1830.orf4 | -